# 5'-Phospho-RNA 3'-mononucleotide
KEGG compound C04117

[Properties]
  Formula: C10H19O16P3R2(C5H8O6PR)n

[Cross-references]
  PubChem: 6806
